Riboflavin biosynthesis in Tropheryma whipplei (strain TW08/27) (Whipple's bacillus)

Class: Cofactor biosynthesis

Sub-pathway: riboflavin from 2-hydroxy-3-oxobutyl phosphate and 5-amino-6-(D-ribitylamino)uracil
Step 1 of 2: 6,7-dimethyl-8-ribityllumazine synthase, gene ribH (TW710), UniProt Q83HB9, EC 2.5.1.78
  (2S)-2-hydroxy-3-oxobutyl phosphate + 5-amino-6-(D-ribitylamino)uracil = 6,7-dimethyl-8-(1-D-ribityl)lumazine + phosphate + 2 H2O + H(+) [RHEA:26152]
  Function: Catalyzes the formation of 6,7-dimethyl-8-ribityllumazine by condensation of 5-amino-6-(D-ribitylamino)uracil with 3,4-dihydroxy-2-butanone 4-phosphate. This is the penultimate step in the biosynthesis of riboflavin.
  Evidence for the pathway: by sequence model
